Pathway figure: Cartoon depicting the major pathway by which a pancreatic beta cell secretes insulin in response to increases in plasma glucose
Paper: REVIEWMolecular mechanisms underlying physiological and receptor pleiotropic effects mediated by GLP-1R activation. K Pabreja, et al. Br J Pharmacol. 2014 Mar;171(5):1114-1128. PMC3952792, Figure 1

Caption: Cartoon depicting the major pathway by which a pancreatic beta cell secretes insulin in response to increases in plasma glucose. The various pathways that originate from GLP-1R activation and converge to potentiate glucose stimulated insulin secretion are depicted. See text for a full description.
